MNXR174063: ADP-glucose:protein glucosyltransferase

Reaction: ADP-alpha-D-glucose + General-Protein-Substrates = ADP + CPD-8540
Not balanced or not checked.
EC numbers: 2.4.1.113 (alpha-1,4-glucan-protein synthase (ADP-forming))

The same reaction in each source database:
- ModelSEED rxn17498 (ADP-glucose:protein glucosyltransferase; 2.4.1.113-RXN.c; ADP-glucose:protein 4-alpha-D-glucosyltransferase; adenosine diphosphoglucose-protein glucosyltransferase; alpha-1,4-glucan-protein synthase (ADP-forming)): ADPglucose + General-Protein-Substrates = ADP + CPD-8540
